# Nadolol Action Pathway (SMP0000303, PW000371)

Organism: Homo sapiens
Category: Drug Action

## Steps
1. Transport: 3 Sodium [Extracellular Space] + Calcium [Cytosol] => Calcium [Extracellular Space] + 3 Sodium [Cytosol]; transporter: Sodium/calcium exchanger 1 (SLC8A1)
2. Transport: Potassium [Cytosol] => Potassium [Extracellular Space]; transporter: Potassium channel subfamily K member 1 (KCNK1), ATP-sensitive inward rectifier potassium channel (IKATP) (KCNJ8, ABCC8, KCNJ11, ABCC9), Voltage-gated rapid delayed rectifying potassium channel (IKr) (KCNE2, KCNH2, ALG10B), Inward rectifier potassium channel (IK1) (KCNJ2, KCNJ4), Voltage-gated slow delayed rectifying potassium channel (IK5) (KCNQ1, KCNE1), Voltage-gated ultra rapid delayed rectifying potassium channel (DLG1, KCNA5), Voltage-gated rapidly activating transient outward delayed rectifying potassium channel (IKto) (KCNIP2, KCND3), Acetylcholine-activated potassium channel (IKACh) (KCNJ5, KCNJ3)
3. Transport: Sodium [Extracellular Space] + Potassium [Cytosol] => Sodium [Cytosol] + Potassium [Extracellular Space]; transporter: Potassium/sodium hyperpolarization-activated cyclic nucleotide-gated channel 4 (HCN4)
4. Transport: 3 Sodium [Cytosol] + 2 Potassium [Extracellular Space] => 3 Sodium [Extracellular Space] + 2 Potassium [Cytosol]; transporter: Sodium/potassium ATPase (ATP1B2, ATP1A1, ATP1B1, FXYD2, ATP1A4, ATP1A2, ATP1B3, ATP1A3)
5. Transport: Sodium [Extracellular Space] => Sodium [Cytosol]; transporter: Voltage-gated sodium channel (INa) (SCN5A, SNTB1, SNTB2, SNTA1)
6. Transport: Calcium [Extracellular Space] => Calcium [Cytosol]; transporter: Voltage-gated T-type calcium channel (ICaT) (CACNA1G, CACNA1H), Voltage-depenent L-type calcium channel (CACNA2D2, CACNB1, CACNA1C)
7. Transport: Calcium [Cytosol] => Calcium [sarcoplasmic reticulum]; transporter: Ryanodine receptor 2 (RYR2)
8. Adenosine triphosphate [Cardiomyocyte, Cytosol] + Water [Cardiomyocyte, Cytosol] + Calcium [Cardiomyocyte, Cytosol] => Adenosine diphosphate [Cardiomyocyte, Cytosol] + Phosphate [Cardiomyocyte, Cytosol] + Calcium [Cardiomyocyte, sarcoplasmic reticulum]; enzyme: Sarcoplasmic/endoplasmic reticulum calcium ATPase 2 (ATP2A2) in sarcoplasmic reticulum; EC 3.6.3.8
9. Troponin + Calcium => Calcium_Troponin; in Cytoplasm

## Regulation
Activation (+): cAMP-dependent protein kinase catalytic subunit alpha (PRKACA) [Cytosol]; cAMP-dependent protein kinase type I-alpha regulatory subunit (PRKAR1A) [Cytosol]; G-protein signalling cascade; Beta-1 adrenergic receptor (ADRB1) [Cell Membrane]
Activation (+): cAMP-dependent protein kinase catalytic subunit alpha (PRKACA) [Cytosol]; cAMP-dependent protein kinase catalytic subunit alpha activates Voltage-depenent L-type calcium channel; Voltage-depenent L-type calcium channel (CACNA2D2, CACNA1C, CACNB1) [Cell Membrane]
Activation (+): cAMP-dependent protein kinase catalytic subunit alpha (PRKACA) [Cytosol]; cAMP-dependent protein kinase catalytic subunit alpha activates Ryanodine receptor 2; Ryanodine receptor 2 (RYR2) [sarcoplasmic reticulum]
Activation (+): Calcium [Cytosol]; Calcium activates Ryanodine receptor 2; Ryanodine receptor 2 (RYR2) [sarcoplasmic reticulum]
Inhibition (-): Nadolol; Beta-1 adrenergic receptor (ADRB1); Nadolol inhibition of Beta-1 adrenergic receptor
Activation (+): G-protein signalling cascade; Muscarinic acetylcholine receptor M2 (CHRM2) [Cell Membrane]; Acetylcholine-activated potassium channel (IKACh) (KCNJ5, KCNJ3)
Inhibition (-): Cardiac phospholamban inhibits Sarcoplasmic/endoplasmic reticulum calcium ATPase 2; Sarcoplasmic/endoplasmic reticulum calcium ATPase 2 (ATP2A2); Cardiac phospholamban (PLN) [sarcoplasmic reticulum]
[Calcium:Troponin] activates (+) Tropomyosin (TPM1, TPM2)

## Linked pathways
Muscle Contraction via Tropomyosin; G-protein signalling cascade; Cardiac phospholamban inhibits Sarcoplasmic/endoplasmic reticulum calcium ATPase 2; Nadolol inhibition of Beta-1 adrenergic receptor; cAMP-dependent protein kinase catalytic subunit alpha activates Voltage-depenent L-type calcium channel; cAMP-dependent protein kinase catalytic subunit alpha activates Ryanodine receptor 2; Calcium activates Ryanodine receptor 2

## Proteins
Sodium/potassium-transporting ATPase subunit alpha-3 (ATP1A3, P13637); Ryanodine receptor 2 (RYR2, Q92736); ATP-binding cassette sub-family C member 8 (ABCC8, Q09428); Sodium channel protein type 5 subunit alpha (SCN5A, Q14524); ATPase, (Na+)/K+ transporting, beta 4 polypeptide (B7ZKV8); Sodium/potassium-transporting ATPase subunit gamma (FXYD2, P54710); Beta-1-syntrophin (SNTB1, Q13884); Troponin; ATP-binding cassette sub-family C member 9 (ABCC9, O60706); Sodium/potassium-transporting ATPase subunit beta-3 (ATP1B3, P54709); Potassium voltage-gated channel subfamily A member 5 (KCNA5, P22460); Disks large homolog 1 (DLG1, Q12959); Sarcoplasmic/endoplasmic reticulum calcium ATPase 2 (ATP2A2, P16615); Sodium/calcium exchanger 1 (SLC8A1, P32418); Inward rectifier potassium channel 2 (KCNJ2, P63252); Muscarinic acetylcholine receptor M2 (CHRM2, P08172); cAMP-dependent protein kinase catalytic subunit alpha (PRKACA, P17612); Sodium/potassium-transporting ATPase subunit beta-1 (ATP1B1, P05026); Sodium/potassium-transporting ATPase subunit beta-2 (ATP1B2, P14415); Voltage-dependent L-type calcium channel subunit alpha-1C (CACNA1C, Q13936); Potassium voltage-gated channel subfamily H member 2 (KCNH2, Q12809); Beta-2-syntrophin (SNTB2, Q13425); Alpha-1-syntrophin (SNTA1, Q13424); Potassium voltage-gated channel subfamily KQT member 1 (KCNQ1, P51787); Sodium/potassium-transporting ATPase subunit alpha-4 (ATP1A4, Q13733); Cardiac phospholamban (PLN, P26678); Potassium/sodium hyperpolarization-activated cyclic nucleotide-gated channel 4 (HCN4, Q9Y3Q4); Sodium/potassium-transporting ATPase subunit alpha-1 (ATP1A1, P05023); Voltage-dependent calcium channel subunit alpha-2/delta-2 (CACNA2D2, Q9NY47); Voltage-dependent T-type calcium channel subunit alpha-1G (CACNA1G, O43497); ATP-sensitive inward rectifier potassium channel 11 (KCNJ11, Q14654); Voltage-dependent T-type calcium channel subunit alpha-1H (CACNA1H, O95180); Voltage-dependent L-type calcium channel subunit beta-1 (CACNB1, Q02641); Beta-1 adrenergic receptor (ADRB1, P08588); cAMP-dependent protein kinase type I-alpha regulatory subunit (PRKAR1A, P10644); Potassium voltage-gated channel subfamily E member 1 (KCNE1, P15382); Kv channel-interacting protein 2 (KCNIP2, Q9NS61); Potassium voltage-gated channel subfamily E member 2 (KCNE2, Q9Y6J6); G protein-activated inward rectifier potassium channel 1 (KCNJ3, P48549); G protein-activated inward rectifier potassium channel 4 (KCNJ5, P48544); Inward rectifier potassium channel 4 (KCNJ4, P48050); Potassium voltage-gated channel subfamily D member 3 (KCND3, Q9UK17); Potassium channel subfamily K member 1 (KCNK1, O00180); Sodium/potassium-transporting ATPase subunit alpha-2 (ATP1A2, P50993); ATP-sensitive inward rectifier potassium channel 8 (KCNJ8, Q15842); Putative Dol-P-Glc:Glc(2)Man(9)GlcNAc(2)-PP-Dol alpha-1,2-glucosyltransferase (ALG10B, Q5I7T1); Tropomyosin beta chain (TPM2, P07951); Tropomyosin alpha-1 chain (TPM1, P09493)

## Metabolites
Adenosine diphosphate; Adenosine triphosphate; Calcium; Nadolol; Phosphate; Potassium; Sodium; Water

## Summary
Nadolol (also known as Corgard or Solgol) is a beta blocker (non-selective) that are used for treat high blood pressure or chest pain. Nadolol bind to beta1-adrenergic receptors in heart and vascular smooth muscle to block the binding of other adrenergic neurotransmitters such as norepinephrine, which lead to decreased blood pressure, heart rate and cardiac output. Nadolol can also bind beta-2 adrenergic receptors in juxtaglomerular apparatus and bronchiole smooth muscle. In juxtaglomerular apparatus, nadolol can prevent the production of aldosterone and angiotensin II by inhibiting renin production, which lead to prevention of water retention and vasoconstriction. In bronchiole smooth muscle, binding of nadolol to beta-2 adrenergic receptors can also prevent vasoconstriction.

## References
PMID 2825170, PMID 10477438, PMID 15164054, PMID 2430951, PMID 7536695, PMID 14702039, PMID 12953268, PMID 12539047, PMID 15174025